Organism: Serratia marcescens

Member: Prodigiosin synthesizing transferase PigC, gene pigC, UniProt Q5W252, EC 6.4.-.-
  Function: Involved in the biosynthesis of 2-methyl-3-n-amyl-pyrrole (MAP), one of the terminal products involved in the biosynthesis of the red antibiotic prodigiosin (Pig). Catalyzes the transfer of 2-methyl-3-n-amyl-pyrrole (MAP) to 4-methoxy-2,2'-bipyrrole-5-carbaldehyde (MBC) to yield prodigiosin. It is able to use substrates with a variety of monocyclic rings in place of the pyrrolic ring A of its natural substrate.
  Evidence for the pathway: curator inference
Member: Thiamine diphosphate dependent-3-acetyloctanal synthase PigD, gene pigD, UniProt Q5W251, EC 2.2.1.12
  (2E)-octenal + pyruvate + H(+) = (S)-3-acetyloctanal + CO2 [RHEA:42832] PMID:20669204
  Cofactors: thiamine diphosphate
  Function: Involved in the biosynthesis of 2-methyl-3-n-amyl-pyrrole (MAP), one of the terminal products involved in the biosynthesis of the red antibiotic prodigiosin (Pig). Catalyzes the decarboxylation of pyruvate, followed by the modification of the resulting two-carbon fragment acetaldehyde at the C3 position of the 2-octenal (1,2-addition of acetaldehyde) giving 3-acetyloctanal. In vitro, it can act on a number of alpha,beta-unsaturated carbonyl compounds, including aldehydes and ketones, and can catalyze both 1,2-addition and Stetter-type 1,4-addition depending on the substrate.
  Evidence for the pathway: curator inference

Pathway: prodigiosin biosynthesis (antibiotic biosynthesis) in Serratia marcescens.
